MMS19: innate immunity interactions
Curated in InnateDB. Organism: Homo sapiens.

- GRK5 physically associates with MMS19 (physical association). pull down, epithelial cell, breast adenocarcinoma cell line, PMID 22952844